Proposed neuroprotective mechanism by adjudin
Sirt3 Mediates the Inhibitory Effect of Adjudin on Astrocyte Activation and Glial Scar Formation following Ischemic Stroke. Xiao Yang, et al. Front Pharmacol. 2017;8:943. PMC5744009, F7

Proposed neuroprotective mechanism by adjudin. Adjudin might inhibit astrocyte activation which could form a scar following stroke by increasing Sirt3 and Foxo3a expression, and inhibiting Notch1 signaling pathway. Furthermore, Foxo3a and Notch1 signaling pathways were regulated by adjudin might via Sirt3.

Candidate Homo sapiens genes, from OCR of the figure and alias matching: RPS4X, SIRT3, FOXO3, NOTCH1
